EC 1.1.3.6: cholesterol oxidase

Other names: cholesterol-O2 oxidoreductase
Class: Oxidoreductases (EC 1.-.-.-) > Acting on the CH-OH group of donors (EC 1.1.-.-) > With oxygen as acceptor (EC 1.1.3.-)
Reaction catalysed:
- cholesterol + O2 = cholest-5-en-3-one + H2O2
Rhea reactions: cholesterol + O2 = cholest-5-en-3-one + H2O2 (RHEA:32183)
Comments:
- Cholesterol oxidases are secreted bacterial bifunctional enzymes that catalyze the first two steps in the degradation of cholesterol.
- The enzyme catalyzes the oxidation of the 3beta-hydroxyl group to a keto group, and the isomerization of the double bond in the oxidized steroid ring system from the Delta(5) position to the Delta(6) position (cf. EC 5.3.3.1).
Cofactors recorded on its proteins: FAD (5)
Pathways recorded on its proteins:
- Steroid metabolism; cholesterol degradation (5)

Swiss-Prot proteins (5 in 5 organisms):
- Acinetobacter baumannii: choxAB (A0A4D6G3C8)
- Brevibacterium sterolicum: choB (P22637)
- Mycobacterium tuberculosis (strain ATCC 25618 / H37Rv): choD (P9WMV9)
- Mycobacterium tuberculosis (strain CDC 1551 / Oshkosh): choD (P9WMV8)
- Streptomyces sp. (strain SA-COO): choA (P12676)
